4-Hydroxy-2-quinolone
KEGG compound C16716
Also called: 4-Hydroxy-2(1H)-quinolone; 2,4-Dihydroxyquinoline

Properties:
* Formula: C9H7NO2
* Exact mass: 161.0477
* Mol weight: 161.16

Reactions:
* Anthranilate <=> 4-Hydroxy-2-quinolone (R08473)
* 4-Hydroxy-2-quinolone <=> Platydesmine (R08474)

Pathways:
* Biosynthesis of various alkaloids (map00996)
* Biosynthesis of alkaloids derived from shikimate pathway (map01063)

Cross-references:
* CAS: 86-95-3
* PubChem: 96023240
* ChEBI: 75926
* KNApSAcK: C00026388
* J-GLOBAL: J3.897K
